# hsa-miR-4436a

Organism: Homo sapiens
Source: miRTarBase
Content: experimentally tested microRNA to target interactions; genes are those of the organism named

Weak evidence from HITS-CLIP, PMID 19536157 (3):
- TRIM35 (tripartite motif containing 35)
- PIP5K1C (phosphatidylinositol-4-phosphate 5-kinase type 1 gamma)
- SNN (stannin)

Weak evidence from HITS-CLIP, PMID 23313552 (6):
- EPHX2 (epoxide hydrolase 2)
- URGCP-MRPS24 (URGCP-MRPS24 readthrough)
- TOR1AIP1 (torsin 1A interacting protein 1)
- ZMYM1 (zinc finger MYM-type containing 1)
- MAU2 (MAU2 sister chromatid cohesion factor)
- NUP210 (nucleoporin 210)

Weak evidence from HITS-CLIP, PMID 23824327 (4):
CPA4, SLC44A1, DPY19L1, KALRN

Weak evidence from HITS-CLIP, PMID 28735896 (3):
CEACAM19 AMFR NCK2

Weak evidence from PAR-CLIP, PMID 20371350 (3):
CDK2AP2, SFT2D2, POP7

Weak evidence from PAR-CLIP, PMID 21572407 (3):
SUPT7L, SLC71A2, CCND2

Weak evidence from PAR-CLIP, PMID 22012620 (1):
KCNN1

Weak evidence from PAR-CLIP, PMID 22100165 (2):
- CMTM4 (CKLF like MARVEL transmembrane domain containing 4)
- LINC02910 (long intergenic non-protein coding RNA 2910)

Weak evidence from PAR-CLIP, PMID 23446348 (11):
RAB32 SULT1B1 CERT1 ATP6AP1 FAM241A GPR137C VAV3 LDHD ENPP6 DNAJC10 TMEM229B

Weak evidence from PAR-CLIP, PMID 23592263 (11):
- ZNF467 (zinc finger protein 467)
- GON7 (GON7 subunit of KEOPS complex)
- SLC2A4 (solute carrier family 2 member 4)
- MICAL2 (microtubule associated monooxygenase, calponin and LIM domain containing 2)
- NUFIP2 (nuclear FMR1 interacting protein 2)
- ARHGAP22 (Rho GTPase activating protein 22)
- EDARADD (EDAR associated via death domain)
- IKZF3 (IKAROS family zinc finger 3)
- MORF4L2 (mortality factor 4 like 2)
- EIF4EBP2 (eukaryotic translation initiation factor 4E binding protein 2)
- DDI2 (DDI proteasomal shuttling factor 2)

Weak evidence from PAR-CLIP, PMID 24398324 (1):
TXNIP

Weak evidence from PAR-CLIP, PMID 26701625 (22):
PTMS, RAB43, ESYT1, BZW1, GDF15, SMOX, HMGB1, HMGN2, SLC7A5, TRIM28, CDKN1A, NCS1, LINC01556, EPHA2, ISY1-RAB43, WBP2, RELA, ZC3H4, PDGFB, TRMT5, PKM, TNRC6B

Weak evidence from PAR-CLIP, PMID 27292025 (2):
CARM1, NAA10
